Curated chemical-gene interactions, Comparative Toxicogenomics Database
Organism: Macaca mulatta

Interactions in context:
- the compound inhibits the reaction [[Niacin results in decreased abundance of Fatty Acids, Nonesterified] which results in increased secretion of GH1 protein] (PMID 1890151)

Compound: Oleic Acid (MeSH D019301)
